5-hydroxy-3-[(3aS,4S,5R,7aS)-7a-methyl-1,5-dioxo-octahydro-1H-inden-4-yl]propanoate + ATP + CoA = 3-[(3aS,4S,5R,7aS)-5-hydroxy-7a-methyl-1-oxo-octahydro-1H-inden-4-yl]propanoyl-CoA + AMP + diphosphate
Rhea reaction RHEA:43832

Left side:
- 5-hydroxy-3-[(3aS,4S,5R,7aS)-7a-methyl-1,5-dioxo-octahydro-1H-inden-4-yl]propanoate [3-[(3aS,4S,5R,7aS)-5-hydroxy-7a-methyl-1,5-dioxo-octahydroinden-4-yl]propanoate]: CHEBI:83736; formula C13H19O4, charge -1; SMILES C[C@]12CC[C@@H](O)[C@@H](CCC(=O)[O-])[C@@H]1CCC2=O
- ATP [ATP(4−)]: CHEBI:30616; formula C10H12N5O13P3, charge -4; SMILES Nc1ncnc2c1ncn2[C@@H]1O[C@H](COP(=O)([O-])OP(=O)([O-])OP(=O)([O-])[O-])[C@@H](O)[C@H]1O
- CoA [coenzyme A(4−)]: CHEBI:57287; formula C21H32N7O16P3S, charge -4; SMILES CC(C)(COP(=O)([O-])OP(=O)([O-])OC[C@H]1O[C@@H](n2cnc3c(N)ncnc32)[C@H](O)[C@@H]1OP(=O)([O-])[O-])[C@@H](O)C(=O)NCCC(=O)NCCS
Right side:
- 3-[(3aS,4S,5R,7aS)-5-hydroxy-7a-methyl-1-oxo-octahydro-1H-inden-4-yl]propanoyl-CoA [3-[(3aS,4S,5R,7aS)-5-hydroxy-7a-methyl-1-oxo-octahydroinden-4-yl]propanoyl-CoA(4−)]: CHEBI:83738; formula C34H50N7O19P3S, charge -4; SMILES CC(C)(COP(=O)([O-])OP(=O)([O-])OC[C@H]1O[C@@H](n2cnc3c(N)ncnc32)[C@H](O)[C@@H]1OP(=O)([O-])[O-])[C@@H](O)C(=O)NCCC(=O)NCCSC(=O)CC[C@@H]1[C@H](O)CC[C@]2(C)C(=O)CC[C@@H]12
- AMP [adenosine 5'-monophosphate(2−)]: CHEBI:456215; formula C10H12N5O7P, charge -2; SMILES Nc1ncnc2c1ncn2[C@@H]1O[C@H](COP(=O)([O-])[O-])[C@@H](O)[C@H]1O
- diphosphate [diphosphate(3−)]: CHEBI:33019; formula HO7P2, charge -3; SMILES O=P([O-])([O-])OP(=O)([O-])O
Reaction SMILES (left to right): [H][C@@]12CCC(=O)[C@@]1(C)CC[C@@H](O)[C@H]2CCC(=O)[O-].NC1=NC=NC2=C1N=CN2[C@@H]1O[C@H](COP(=O)([O-])OP(=O)([O-])OP(=O)([O-])[O-])[C@@H](O)[C@H]1O.CC(C)(COP(=O)([O-])OP(=O)([O-])OC[C@H]1O[C@@H](N2C=NC3=C2N=CN=C3N)[C@H](O)[C@@H]1OP(=O)([O-])[O-])[C@@H](O)C(=O)NCCC(=O)NCCS>>[H][C@@]12CCC(=O)[C@@]1(C)CC[C@@H](O)[C@H]2CCC(=O)SCCNC(=O)CCNC(=O)[C@H](O)C(C)(C)COP(=O)([O-])OP(=O)([O-])OC[C@H]1O[C@@H](N2C=NC3=C2N=CN=C3N)[C@H](O)[C@@H]1OP(=O)([O-])[O-].NC1=NC=NC2=C1N=CN2[C@@H]1O[C@H](COP(=O)([O-])[O-])[C@@H](O)[C@H]1O.O=P([O-])([O-])OP(=O)([O-])O
Status: approved, chemically balanced.
Cross-references: MetaCyc RXN-12746
Specific form of: a carboxylate + ATP + CoA = an acyl-CoA + AMP + diphosphate (RHEA:24336)

Enzymes curated in Swiss-Prot (1 proteins, 1 organisms):
- Mycobacterium tuberculosis (strain ATCC 25618 / H37Rv): fadD3, 3-[(3aS,4S,7aS)-7a-methyl-1,5-dioxo-octahydro-1H-inden-4-yl]propanoyl:CoA ligase (P96843; physiological direction left-to-right; experimental; PMID:23146019)

Literature: PMID:23146019
